Acyl chain remodeling of DAG and TAG

Organism: Homo sapiens
Source: Reactome R-HSA-1482883; GO: acylglycerol acyl-chain remodeling (GO:0036155)

Acyl chain remodeling of triacylglycerol (TAG) and diacylglycerol (DAG) progresses through their hydrolysis by patatin-like phospholipase domain-containing proteins 2/3 (PNPLA2/3). DAG is reacylated back to TAG by acylglycerol O-acyltransferase 1/2 (DGAT1/2), while DAG and its hydrolysis product 2-monoacylglycerol (2-MAG) are transacylated back to TAG by PNPLA2/3. In addition, the DAG hydrolysis product 2-MAG is subsequently hydrolyzed to fatty acid and glycerol by monoglyceride lipase (MGLL) (Jenkins et al. 2004).
References, PMID: 15364929

Parent pathway: Glycerophospholipid biosynthesis

Steps, following the curated links (steps without a link are placed after those that make their inputs):

(1) AWAT2 transfers acyl group from acyl-CoA to MAG, forming DAG
Reaction: MAG [endoplasmic reticulum membrane] + Acyl-CoA [endoplasmic reticulum membrane] => DAG [endoplasmic reticulum membrane] + CoA-SH [cytosol]
Catalyst: AWAT2 [endoplasmic reticulum membrane], 2-acylglycerol O-acyltransferase activity (EC 2.3.1.22)
Acyl-CoA wax alcohol acyltransferase 2 (AWAT2 aka MFAT) is an enzyme highly expressed in skin and thought to play an important role in lipid metabolism in skin. AWAT2 can transfer an acyl group from acyl-CoA to monoacylglycerol, long-chain alcohol, and retinol to form diacylglycerols, wax monoesters and retinyl esters, respectively. Human skin surface lipids are mainly composed of triacylglycerol and wax monoesters (Yen et al. 2005, Turkish et al. 2005).
Where:
  MAG = monoacylglycerol
  DAG = 1,2-diacyl-sn-glycerol
  CoA-SH = coenzyme A(4-)
References, PMID: 15671038, 16106050
Leads to: step 4, step 2

(2) DAG is acylated to TAG by DGAT1/2
Reaction: DAG [endoplasmic reticulum membrane] + acyl-CoA [cytosol] => CoA-SH [cytosol] + TAG [endoplasmic reticulum membrane]
Catalyst: DGAT1/2 [endoplasmic reticulum membrane], diacylglycerol O-acyltransferase activity (EC 2.3.1.20)
At the endoplasmic reticulum (ER) membrane, diacylglycerol (DAG) is acylated and forms triacylglycerol (TAG) by the action of diacylglycerol O-acyltransferase 1 (DGAT1) tetramer or by diacylglycerol O-acyltransferase 2 (DGAT2) (Wakimoto et al. 2003, Oelkers et al. 1998, Cases et al. 2001).
Where:
  TAG = triglyceride
  DGAT1/2 = any of DGAT1 tetramer, DGAT2
  DGAT1 tetramer = complex of 4 DGAT1
References, PMID: 11481335, 9756920, 14521909
Leads to: step 3

(3) TAG is hydrolyzed to DAG by PNPLA2/3
Reaction: TAG [endoplasmic reticulum membrane] + H2O [cytosol] => DAG [endoplasmic reticulum membrane] + LCFA(-) [endoplasmic reticulum membrane]
Catalyst: PNPLA2/3 [endoplasmic reticulum membrane], triacylglycerol lipase activity (EC 3.1.1.3)
At the endoplasmic reticulum (ER) membrane, triacylglycerol (TAG) is hydrolyzed, removing one of its acyl groups to form diacylglycerol (DAG) by patatin-like phospholipase domain-containing protein 2/3 (PNPLA2/3) (He et al. 2010, Jenkins et al. 2004, Basantani et al. 2011).
Where:
  LCFA(-) = long-chain fatty acid anion
  PNPLA2/3 = any of PNPLA2, PNPLA3
References, PMID: 20034933, 21068004, 15364929
Leads to: step 4, step 2, step 6
Leads on, in another pathway, to: CDP-Cho and DAG are converted to PC by CEPT1 at the ER membrane (in Synthesis of PC); CDP-ETA and DAG are converted to PE by CEPT1/EPT1 (in Synthesis of PE)

(4) DAG is hydrolyzed to 2-MAG by PNPLA2/3
Reaction: DAG [endoplasmic reticulum membrane] + H2O [cytosol] => 2-MAG [endoplasmic reticulum membrane] + LCFA(-) [endoplasmic reticulum membrane]
Catalyst: PNPLA2/3 [endoplasmic reticulum membrane], lipoprotein lipase activity (EC 3.1.1.34)
At the endoplasmic reticulum (ER) membrane, patatin-like phospholipase domain-containing proteins 2/3 (PNPLA2/3) hydrolyze diacylglycerol (DAG), removing an acyl group to form 2-monoacylglycerol (2-MAG) (He et al. 2010, Jenkins et al. 2004, Basantani et al. 2011).
Where:
  2-MAG = 2-monoglyceride
References, PMID: 20034933, 21068004, 15364929
Leads to: step 7, step 5, step 6

(5) 2-MAG is transacylated to DAG by PNPLA2/3
Reaction: 2 2-MAG [endoplasmic reticulum membrane] => Glycerol [cytosol] + DAG [endoplasmic reticulum membrane]
Catalyst: PNPLA2/3 [endoplasmic reticulum membrane], acylglycerol O-acyltransferase activity (EC 2.3.1)
At the endoplasmic reticulum (ER) membrane, two 2-monoacylglycerol (2-MAG) molecules are transacylated by patatin-like phospholipase domain-containing proteins 2/3 (PNPLA2/3) to form diacylglycerol (DAG) and glycerol (Jenkins et al. 2004).
References, PMID: 15364929
Leads to: step 4, step 2, step 6
Leads on, in another pathway, to: CDP-Cho and DAG are converted to PC by CEPT1 at the ER membrane (in Synthesis of PC); CDP-ETA and DAG are converted to PE by CEPT1/EPT1 (in Synthesis of PE)

(6) 2-MAG and DAG are transacylated to TAG by PNPLA2/3
Reaction: 2-MAG [endoplasmic reticulum membrane] + DAG [endoplasmic reticulum membrane] => Glycerol [cytosol] + TAG [endoplasmic reticulum membrane]
Catalyst: PNPLA2/3 [endoplasmic reticulum membrane], acylglycerol O-acyltransferase activity (EC 2.3.1)
At the endoplasmic reticulum (ER) membrane, a 2-monoacylglycerol (2-MAG) molecule and a diacylglycerol (DAG) molecule are transacylated by patatin-like phospholipase domain-containing proteins 2/3 (PNPLA2/3). This forms triacylglycerol (TAG) and glycerol (Jenkins et al. 2004).
References, PMID: 15364929
Leads to: step 3

(7) 2-MAG is hydrolyzed to fatty acid and glycerol by MGLL
Reaction: 2-MAG [endoplasmic reticulum membrane] + H2O [cytosol] => Glycerol [cytosol] + fatty acid [endoplasmic reticulum membrane]
Catalyst: MGLL dimer [endoplasmic reticulum membrane], monoacylglycerol lipase activity (EC 3.1.1.23)
At the endoplasmic reticulum (ER) membrane, monoglyceride lipase (MGLL) hydrolyzes 2-monoacylglycerol (2-MAG) to form a fatty acid and glycerol (Dinh et al. 2004, Zvonok et al. 2008, Bertrand et al. 2010, Labar et al. 2010).
Where:
  MGLL dimer = complex of 2 MGLL
References, PMID: 19957260, 19962385, 15272052, 18452279

(8) DGAT2L6,L7P transfer acyl group from acyl-CoA to DAG, forming TAG
Reaction: DAG [endoplasmic reticulum membrane] + acyl-CoA [cytosol] => CoA-SH [cytosol] + TAG [endoplasmic reticulum membrane]
Catalyst: DGAT2L6 [endoplasmic reticulum membrane], diacylglycerol O-acyltransferase activity (EC 2.3.1.20)
DGAT2L6 (Diacylglycerol O-acyltransferase 2-like protein 6, also known as DC3) catalyzes the transfer of an acyl group from acyl-CoA to DAG (diacylglycerol) to form TAG (triacylglycerol). DGAT2L6 catalyzes this reaction with low efficiency in vitro so its physiological role is uncertain. Based on its similarity to other proteins of the DGAT family it is inferred to be localized to the endoplasmic reticulum membrane (Turkish et al. 2005). The putative diacylglycerol O-acyltransferase 2-like protein DGAT2L7P may also possess the same activity as DGAT2L6.
References, PMID: 15671038

Participating genes (7): AWAT2, DGAT1, DGAT2, DGAT2L6, MGLL, PNPLA2, PNPLA3